Organism: Streptococcus gordonii (strain Challis / ATCC 35105 / BCRC 15272 / CH1 / DL1 / V288)

Member: D-alanyl carrier protein, gene dltC (SGO_0056), UniProt A8AUB8
  Location: Cytoplasm
  Function: Carrier protein involved in the D-alanylation of lipoteichoic acid (LTA). The loading of thioester-linked D-alanine onto DltC is catalyzed by D-alanine--D-alanyl carrier protein ligase DltA. The DltC-carried D-alanyl group is further transferred to cell membrane phosphatidylglycerol (PG) by forming an ester bond, probably catalyzed by DltD. D-alanylation of LTA plays an important role in modulating the properties of the cell wall in Gram-positive bacteria, influencing the net charge of the cell wall.
  Evidence for the pathway: by sequence model

Pathway: lipoteichoic acid biosynthesis (cell wall biogenesis) in Streptococcus gordonii (strain Challis / ATCC 35105 / BCRC 15272 / CH1 / DL1 / V288).
